Pathway figure: Model for the Coordinated Action of the Mating Types to Regulate Different Stages of Pathogenic Development of U
Paper: The Ustilago maydis Clp1 Protein Orchestrates Pheromone and b-Dependent Signaling Pathways to Coordinate the Cell Cycle and Pathogenic Development. Kai Heimel, et al. Plant Cell. 2010 Aug;22(8):2908-2922. PMC2947178, F8
Possible Homo sapiens genes, matched automatically to the figure's text: PRF1, CLP1, CIB1

Caption: Model for the Coordinated Action of the Mating Types to Regulate Different Stages of Pathogenic Development of U. maydis.(A) Recognition of a compatible mating partner (Mfa) by the a-encoded pheromone/receptor (Pra) triggers signaling cascades that culminate in the activation of the high mobility group transcription factor Prf1 via differential phosphorylation by Protein Kinase A and the mitogen-activated protein kinase Kpp2 (not shown). Activated Prf1 in turn induces the expression of the a locus genes mfa and pra, the b locus genes bE and bW, as well as rbf1. Activation of the a pathway leads to formation of conjugation tubes and G2 cell cycle arrest.(B) After cell fusion, compatible bE/bW proteins dimerize and further induce the expression of rbf1. High levels of rbf1 ensure the maintenance of cell cycle arrest, induce filamentous growth, and facilitate the initial stages of plant infection.(C) After penetration of the host plant, Clp1 expression interferes with a- and b-dependent gene regulation via interaction with bW and Rbf1. The Clp1/Rbf1 interaction effectively represses the a-dependent pathway, whereas Clp1/bW interaction blocks b-dependent gene regulation. Since Clp1 is regulated by the bE/bW heterodimer, a negative autoregulatory feedback loop is established. The consequences of these regulatory cross-connections are (1) the downregulation of rbf1 after plant penetration and (2) the counteraction of the a- and b-induced cell cycle arrest. Further proliferation requires in addition the expression of the Cib1 protein, which is subject to developmentally regulated splicing.
